Pathway: lipopolysaccharide biosynthesis
Organism: Salmonella newport (strain SL254)

Class: Bacterial outer membrane biogenesis

Member: Bifunctional polymyxin resistance protein ArnA, gene arnA (SNSL254_A2484), UniProt B4SYX1, EC 2.1.2.13, 1.1.1.305
  UDP-alpha-D-glucuronate + NAD(+) = UDP-beta-L-threo-pentopyranos-4-ulose + CO2 + NADH [RHEA:24702]
  UDP-4-amino-4-deoxy-beta-L-arabinose + (6R)-10-formyltetrahydrofolate = UDP-4-deoxy-4-formamido-beta-L-arabinose + (6S)-5,6,7,8-tetrahydrofolate + H(+) [RHEA:24706]
  Evidence for the pathway: by sequence model
Member: UDP-4-amino-4-deoxy-L-arabinose--oxoglutarate aminotransferase, gene arnB (SNSL254_A2482), UniProt B4SYW9, EC 2.6.1.87
  UDP-4-amino-4-deoxy-beta-L-arabinose + 2-oxoglutarate = UDP-beta-L-threo-pentopyranos-4-ulose + L-glutamate [RHEA:24710]
  Cofactors: pyridoxal 5'-phosphate
  Evidence for the pathway: by sequence model
Member: Undecaprenyl-phosphate 4-deoxy-4-formamido-L-arabinose transferase, gene arnC (SNSL254_A2483), UniProt B4SYX0, EC 2.4.2.53
  UDP-4-deoxy-4-formamido-beta-L-arabinose + di-trans,octa-cis-undecaprenyl phosphate = 4-deoxy-4-formamido-alpha-L-arabinopyranosyl di-trans,octa-cis-undecaprenyl phosphate + UDP [RHEA:27722]
  Location: Cell inner membrane; Multi-pass membrane protein
  Function: Catalyzes the transfer of 4-deoxy-4-formamido-L-arabinose from UDP to undecaprenyl phosphate. The modified arabinose is attached to lipid A and is required for resistance to polymyxin and cationic antimicrobial peptides.
  Evidence for the pathway: by sequence model
Member: Probable 4-deoxy-4-formamido-L-arabinose-phosphoundecaprenol deformylase ArnD, gene arnD (SNSL254_A2485), UniProt B4SYX2, EC 3.5.1.n3
  4-deoxy-4-formamido-alpha-L-arabinopyranosyl di-trans,octa-cis-undecaprenyl phosphate + H2O = 4-amino-4-deoxy-alpha-L-arabinopyranosyl di-trans,octa-cis-undecaprenyl phosphate + formate [RHEA:27734]
  Evidence for the pathway: by sequence model
Member: Probable 4-amino-4-deoxy-L-arabinose-phosphoundecaprenol flippase subunit ArnE, gene arnE (SNSL254_A2487), UniProt B4SYX4
  Location: Cell inner membrane; Multi-pass membrane protein
  Function: Translocates 4-amino-4-deoxy-L-arabinose-phosphoundecaprenol (alpha-L-Ara4N-phosphoundecaprenol) from the cytoplasmic to the periplasmic side of the inner membrane.
  Evidence for the pathway: by sequence model
Member: Probable 4-amino-4-deoxy-L-arabinose-phosphoundecaprenol flippase subunit ArnF, gene arnF (SNSL254_A2488), UniProt B4SYX5
  Location: Cell inner membrane; Multi-pass membrane protein
  Function: Translocates 4-amino-4-deoxy-L-arabinose-phosphoundecaprenol (alpha-L-Ara4N-phosphoundecaprenol) from the cytoplasmic to the periplasmic side of the inner membrane.
  Evidence for the pathway: by sequence model
Member: 2-dehydro-3-deoxyphosphooctonate aldolase, gene kdsA (SNSL254_A1903), UniProt B4SUF8, EC 2.5.1.55
  D-arabinose 5-phosphate + phosphoenolpyruvate + H2O = 3-deoxy-alpha-D-manno-2-octulosonate-8-phosphate + phosphate [RHEA:14053]
  Location: Cytoplasm
  Evidence for the pathway: by sequence model
Member: 3-deoxy-manno-octulosonate cytidylyltransferase, gene kdsB (SNSL254_A1021), UniProt B4T152, EC 2.7.7.38
  3-deoxy-alpha-D-manno-oct-2-ulosonate + CTP = CMP-3-deoxy-beta-D-manno-octulosonate + diphosphate [RHEA:23448]
  Location: Cytoplasm
  Function: Activates KDO (a required 8-carbon sugar) for incorporation into bacterial lipopolysaccharide in Gram-negative bacteria.
  Evidence for the pathway: by sequence model
